Pathway: adenosylcobalamin biosynthesis
Organism: Klebsiella pneumoniae subsp. pneumoniae (strain ATCC 700721 / MGH 78578)

Class: Cofactor biosynthesis

Member: Cobalt transport protein CbiN, gene cbiN (KPN78578_31240), UniProt A6TDB4
  Location: Cell inner membrane; Multi-pass membrane protein
  Function: Part of the energy-coupling factor (ECF) transporter complex CbiMNOQ involved in cobalt import.
  Evidence for the pathway: by sequence model
Member: Cobalamin biosynthesis protein CobD, gene cobD (KPN78578_31360), UniProt A6TDC6
  Location: Cell membrane; Multi-pass membrane protein
  Function: Converts cobyric acid to cobinamide by the addition of aminopropanol on the F carboxylic group.
  Evidence for the pathway: by sequence model
Member: Cobyric acid synthase, gene cobQ (KPN78578_31210), UniProt A6TDB1
  Function: Catalyzes amidations at positions B, D, E, and G on adenosylcobyrinic A,C-diamide. NH(2) groups are provided by glutamine, and one molecule of ATP is hydrogenolyzed for each amidation.
  Evidence for the pathway: by sequence model

Sub-pathway: precorrin-2 from uroporphyrinogen III
Step 1 of 1: Siroheme synthase 1, gene cysG1 (KPN78578_30550), UniProt A6TD45, EC 2.1.1.107, 1.3.1.76, 4.99.1.4
  uroporphyrinogen III + 2 S-adenosyl-L-methionine = precorrin-2 + 2 S-adenosyl-L-homocysteine + H(+) [RHEA:32459]
  precorrin-2 + NAD(+) = sirohydrochlorin + NADH + 2 H(+) [RHEA:15613]
  siroheme + 2 H(+) = sirohydrochlorin + Fe(2+) [RHEA:24360]
  Evidence for the pathway: by sequence model
Step 1 of 1: Siroheme synthase 2, gene cysG2 (KPN78578_37170), UniProt A6TF07, EC 2.1.1.107, 1.3.1.76, 4.99.1.4
  uroporphyrinogen III + 2 S-adenosyl-L-methionine = precorrin-2 + 2 S-adenosyl-L-homocysteine + H(+) [RHEA:32459]
  precorrin-2 + NAD(+) = sirohydrochlorin + NADH + 2 H(+) [RHEA:15613]
  siroheme + 2 H(+) = sirohydrochlorin + Fe(2+) [RHEA:24360]
  Evidence for the pathway: by sequence model

Sub-pathway: sirohydrochlorin from precorrin-2
Step 1 of 1: Siroheme synthase 1, gene cysG1 (KPN78578_30550), UniProt A6TD45, EC 2.1.1.107, 1.3.1.76, 4.99.1.4
  uroporphyrinogen III + 2 S-adenosyl-L-methionine = precorrin-2 + 2 S-adenosyl-L-homocysteine + H(+) [RHEA:32459]
  precorrin-2 + NAD(+) = sirohydrochlorin + NADH + 2 H(+) [RHEA:15613]
  siroheme + 2 H(+) = sirohydrochlorin + Fe(2+) [RHEA:24360]
  Evidence for the pathway: by sequence model
Step 1 of 1: Siroheme synthase 2, gene cysG2 (KPN78578_37170), UniProt A6TF07, EC 2.1.1.107, 1.3.1.76, 4.99.1.4
  uroporphyrinogen III + 2 S-adenosyl-L-methionine = precorrin-2 + 2 S-adenosyl-L-homocysteine + H(+) [RHEA:32459]
  precorrin-2 + NAD(+) = sirohydrochlorin + NADH + 2 H(+) [RHEA:15613]
  siroheme + 2 H(+) = sirohydrochlorin + Fe(2+) [RHEA:24360]
  Function: Multifunctional enzyme that catalyzes the SAM-dependent methylations of uroporphyrinogen III at position C-2 and C-7 to form precorrin-2 via precorrin-1. Then it catalyzes the NAD-dependent ring dehydrogenation of precorrin-2 to yield sirohydrochlorin. Finally, it catalyzes the ferrochelation of sirohydrochlorin to yield siroheme.
  Evidence for the pathway: by sequence model

Sub-pathway: cob(II)yrinate a,c-diamide from sirohydrochlorin (anaerobic route)
Step 6 of 10: Cobalt-precorrin-5B C(1)-methyltransferase, gene cbiD (KPN78578_31340), UniProt A6TDC4, EC 2.1.1.195
  Co-precorrin-5B + S-adenosyl-L-methionine = Co-precorrin-6A + S-adenosyl-L-homocysteine [RHEA:26285]
  Evidence for the pathway: by sequence model

Sub-pathway: adenosylcobalamin from cob(II)yrinate a,c-diamide
Step 7 of 7: Adenosylcobinamide-GDP ribazoletransferase, gene cobS (KPN78578_24210), UniProt A6TBB1, EC 2.7.8.26
  alpha-ribazole + adenosylcob(III)inamide-GDP = adenosylcob(III)alamin + GMP + H(+) [RHEA:16049]
  alpha-ribazole 5'-phosphate + adenosylcob(III)inamide-GDP = adenosylcob(III)alamin 5'-phosphate + GMP + H(+) [RHEA:23560]
  Cofactors: Mg(2+)
  Location: Cell inner membrane; Multi-pass membrane protein
  Function: Joins adenosylcobinamide-GDP and alpha-ribazole to generate adenosylcobalamin (Ado-cobalamin). Also synthesizes adenosylcobalamin 5'-phosphate from adenosylcobinamide-GDP and alpha-ribazole 5'-phosphate.
  Evidence for the pathway: by sequence model
